MNXR163207: UGCG 18 1 16 0

Reaction: N-(hexadecanoyl)-sphing-4-enine + UDP-alpha-D-glucose = N-(hexadecanoyl)-1- -glucosyl-sphing-4-enine + UDP
Not balanced or not checked.
Compounds:
- N-(hexadecanoyl)-sphing-4-enine (MNXM1092732; biggM:crm_pf_18_1_16_0)
- UDP-alpha-D-glucose (MNXM1364019; chebi:58885), C15H22N2O17P2, charge -2, SMILES O=C1C=CN([C@@H]2O[C@H](COP(=O)([O-])OP(=O)([O-])O[C@H]3O[C@H](CO)[C@@H](O)[C@H](O)[C@H]3O)[C@@H](O)[C@H]2O)C(=O)N1
- N-(hexadecanoyl)-1- -glucosyl-sphing-4-enine (MNXM1093053; biggM:gluside_18_1_16_0)
- UDP (MNXM1102128; chebi:58223), C9H11N2O12P2, charge -3, SMILES O=C1C=CN([C@@H]2O[C@H](COP(=O)([O-])OP(=O)([O-])[O-])[C@@H](O)[C@H]2O)C(=O)N1

The same reaction in each source database:
- BiGG UGCG_18_1_16_0 (UGCG 18 1 16 0): H+ + UDP C9H11N2O12P2 + N-(hexadecanoyl)-1- -glucosyl-sphing-4-enine = UDPglucose + N-(hexadecanoyl)-sphing-4-enine
